USP20: pathway-derived functional interactions
Reactome functional interaction network. Organism: Homo sapiens.

- USP20 is acted on by [expression control] EP300, FOS, RXRA, SMARCB1, SMARCC1, SMARCC2, SPI1, STAT3, TCF12, TFAP2A.
- USP20 is functionally linked, without direction, to [same complex] ADRB2.